Oncometabolite 2-hydroxyglutarate activates the mTOR signalling pathway
The oncometabolite 2-hydroxyglutarate activates the mTOR signalling pathway. Mélissa Carbonneau, et al. Nat Commun. 2016;7:12700. PMC5027283, Figure 5

Simplified schematic model for mTOR activation following KDM4A inhibition by IDH1/2 gain-of-function mutations.

Text mining of the figure suggests these Homo sapiens genes: IDH1, IDH2, KDM4A, DEPTOR
